MNXR109809: acceptor:trichloroethene oxidoreductase (chlorinating)

Reaction: Reduced acceptor + tetrachloroethene = trichloroethene + chloride + Acceptor
Not balanced or not checked.
Compounds:
- Reduced acceptor (MNXM1102419; keggC:C00030)
- tetrachloroethene (MNXM3102; chebi:17300), C2Cl4, charge 0, SMILES ClC(Cl)=C(Cl)Cl
- trichloroethene (MNXM1198; chebi:16602), C2HCl3, charge 0, SMILES ClC=C(Cl)Cl
- chloride (MNXM735978; chebi:17996), Cl, charge -1, SMILES [Cl-]
- Acceptor (MNXM8975; keggC:C00028)
EC numbers: 1.21.99.5 (tetrachloroethene reductive dehalogenase)

The same reaction in each source database:
- KEGG R05753 (acceptor:trichloroethene oxidoreductase (chlorinating)): Trichloroethene + Cl- + Acceptor <=> Tetrachloroethene + Reduced acceptor
